RHEA:32707: (-)-bornyl diphosphate synthase

Enzyme classification: EC 5.5.1.22, (-)-bornyl diphosphate synthase
Equation: (2E)-geranyl diphosphate = (2R,4S)-bornyl diphosphate
Participants:
- (2E)-geranyl diphosphate [geranyl diphosphate(3−)]: CHEBI:58057; formula C10H17O7P2, charge -3; SMILES CC(C)=CCC/C(C)=C/COP(=O)([O-])OP(=O)([O-])[O-]
- (2R,4S)-bornyl diphosphate [(−)-bornyl diphosphate(3−)]: CHEBI:64285; formula C10H17O7P2, charge -3; SMILES CC1(C)[C@H]2CC[C@]1(C)[C@H](OP(=O)([O-])OP(=O)([O-])[O-])C2
Reaction SMILES (left to right): CC(C)=CCC/C(C)=C/COP(=O)([O-])OP(=O)([O-])[O-]>>CC1(C)[C@H]2CC[C@]1(C)[C@H](OP(=O)([O-])OP(=O)([O-])[O-])C2
Status: approved, chemically balanced.
Cross-references: MetaCyc RXN-13002; KEGG R10509

Literature: PMID:2178556, PMID:4084562, PMID:3997807, PMID:9747540, PMID:3970524
